Protein lipoylation via endogenous pathway in Karelsulcia muelleri (strain GWSS) (Sulcia muelleri)

Class: Protein modification

Sub-pathway: protein N(6)-(lipoyl)lysine from octanoyl-[acyl-carrier-protein]
Step 2 of 2: Lipoyl synthase, gene lipA (SMGWSS_152), UniProt A8Z609, EC 2.8.1.8
  [[Fe-S] cluster scaffold protein carrying a second [4Fe-4S](2+) cluster] + N(6)-octanoyl-L-lysyl-[protein] + 2 oxidized [2Fe-2S]-[ferredoxin] + 2 S-adenosyl-L-methionine + 4 H(+) = [[Fe-S] cluster scaffold protein] + N(6)-[(R)-dihydrolipoyl]-L-lysyl-[protein] + 4 Fe(3+) + 2 hydrogen sulfide + 2 5'-deoxyadenosine + 2 L-methionine + 2 reduced [2Fe-2S]-[ferredoxin] [RHEA:16585]
  Cofactors: [4Fe-4S] cluster
  Location: Cytoplasm
  Function: Catalyzes the radical-mediated insertion of two sulfur atoms into the C-6 and C-8 positions of the octanoyl moiety bound to the lipoyl domains of lipoate-dependent enzymes, thereby converting the octanoylated domains into lipoylated derivatives.
  Evidence for the pathway: by sequence model
